N-Formyl-GAR (cpd02678) in ModelSEED biochemistry

formula C8H13N2O9P, charge -2, mass 313.0; SMILES O=CNCC(=O)N[C@@H]1O[C@H](COP(=O)([O-])[O-])[C@@H](O)[C@H]1O; InChIKey VDXLUNDMVKSKHO-XVFCMESISA-L

Synonyms: 5'-P-ribosyl-N-formylglycineamide; 5'-Phosphoribosyl-N-formylglycinamide; 5'-phosphoribosyl-N-formylglycinamide; 5'-phosphoribosyl-N-formylglycineamide; 5'-phosphoribosyl-formylglycinamide; 5'-phosphoribosylformylglycinamide; 5-phosphoribosyl-N-formalglycineamide; FGAR

KEGG C04376; MetaCyc 5-P-RIBOSYL-N-FORMYLGLYCINEAMIDE; ChEBI 147286; BiGG fgam

Formed in:
- 10-Formyltetrahydrofolate + GAR <=> H+ + Tetrahydrofolate + N-Formyl-GAR (rxn03004, EC 2.1.2.2)
- ATP + Formate + GAR <=> ADP + Phosphate + H+ + N-Formyl-GAR (rxn04783, EC 2.1.2.-)
- 10-Formyltetrahydrofolate + 5-Phospho-D-Ribosyl-Glycinemide <=> Tetrahydrofolate + N-Formyl-GAR (rxn34054)
- GAR + FORMYL-THF-GLU-N <=> H+ + N-Formyl-GAR + THF-GLU-N (rxn43869, EC 2.1.2.2)
Consumed in:
- 2 H+ + Tetrahydrofolate + N-Formyl-GAR <=> H2O + 5-10-Methenyltetrahydrofolate + GAR (rxn03005, EC 2.1.2.2)
- H2O + ATP + L-Glutamine + N-Formyl-GAR => ADP + Phosphate + L-Glutamate + H+ + 5'-Phosphoribosylformylglycinamidine (rxn03084, EC 6.3.5.3)
- H2O + ATP + Glutamine + N-Formyl-GAR => ADP + Phosphate + L-Glutamate + H+ + 5'-Phosphoribosylformylglycinamidine (rxn34055, EC 6.3.5.3)